Atigotatug (USAN/INN)
KEGG drug D13072

Properties
- Formula: C6460H9964N1720O2036S46
- Exact mass: 145683.6173
- Mol weight: 145773.61
- Type: Peptide Monoclonal antibody
- Sequence: (Heavy chain) EVQLVESGGG SVQPGESLRL SCVASGFTFS RYKMNWVRQA PGKGLEWVSY ISRSGRDIYY ADSVKGRFTI SRDNAKNSLY LQMNSLRDED TAVYYCAGTV TTYYYDFGMD VWGQGTTVTV SSASTKGPSV FPLAPSSKST SGGTAALGCL VKDYFPEPVT VSWNSGALTS GVHTFPAVLQ SSGLYSLSSV VTVPSSSLGT QTYICNVNHK PSNTKVDKRV EPKSCDKTHT CPPCPAPELL GGPSVFLFPP KPKDTLMISR TPEVTCVVVD VSHEDPEVKF NWYVDGVEVH NAKTKPREEQ YNSTYRVVSV LTVLHQDWLN GKEYKCKVSN KALPAPIEKT ISKAKGQPRE PQVYTLPPSR EEMTKNQVSL TCLVKGFYPS DIAVEWESNG QPENNYKTTP PVLDSDGSFF LYSKLTVDKS RWQQGNVFSC SVMHEALHNH YTQKSLSLSP G (Light chain) DIQMTQSPSS LSASVGDRVT ITCRASQGIS SWLAWYQQKP EKAPKSLIYA ASSLQSGVPS RFSGSGSGTD FTLTISSLQP EDFATYYCQQ YNSYPPTFGG GTKVEIKRTV AAPSVFIFPP SDEQLKSGTA SVVCLLNNFY PREAKVQWKV DNALQSGNSQ ESVTEQDSKD STYSLSSTLT LSKADYEKHK VYACEVTHQG LSSPVTKSFN RGEC (Disulfide brige: H22-H96, H149-H205, H225-L214, H231-H'231, H234-H'234, H266-H326, H372-H430, H'22-H'96, H'149-H'205, H'225-L'214, H'266-H'326, H'372-H'430, L23-L88, L134-L194, L'23-L'88, L'134-L'194)

Efficacy
- Antineoplastic, Anti-fucosyl-GM1 antibody

Targets
- Fucosyl-GM1

Comment
- Treatment of small cell lung carcinoma

Cross-references
- CAS: 2733581-82-1
- PubChem: 507530387
